Escherichia coli serotype O:128 O antigen biosynthesis

Organisms with evidence: Bacillus subtilis subsp. subtilis str. 168, Escherichia coli str. K-12 substr. MG1655, Staphylococcus aureus, Bacillus spizizenii str. W23, Escherichia coli, Escherichia coli O157:H7
Source: MetaCyc
The source copy stores no step order; order and directions below are inferred from shared metabolites.

Steps:
1. UDP-N-acetyl-α-D-glucosamine + di-trans,octa-cis-undecaprenyl phosphate => N-acetyl-α-D-glucosaminyldiphospho-ditrans,octacis-undecaprenol + UMP (EC 2.7.8.33; GLCNACPTRANS-RXN)
   enzyme: UDP-N-acetylglucosamine—undecaprenyl-phosphate N-acetylglucosaminephosphotransferase [Bacillus subtilis], encoded by tagO (BSU35530); inhibited by a tunicamycin; located in plasma membrane (sensu Gram-positive Bacteria)
   enzyme: UDP-N-acetylglucosamine—undecaprenyl-phosphate N-acetylglucosaminephosphotransferase [Escherichia coli], encoded by rfe (b3784); cofactors: Mg2+; activated by CHAPS; inhibited by a tunicamycin; located in inner membrane (sensu Gram-negative Bacteria), cell wall (sensu Gram-negative Bacteria)
   enzyme: UDP-N-acetylglucosamine—undecaprenyl-phosphate N-acetylglucosaminephosphotransferase [Staphylococcus aureus], encoded by tarO (X5EH87); inhibited by a tunicamycin
   enzyme: undecaprenyl-phosphate N-acetylglucosaminyl 1-phosphate transferase [Bacillus subtilis], encoded by tarO (Q3V4K4); inhibited by a tunicamycin
   enzyme: UDP-N-acetylglucosamine—undecaprenyl-phosphate N-acetylglucosaminephosphotransferase, gene not recorded
   enzyme: UDP-N-acetylglucosamine-undecaprenyl-phosphate N-acetylglucosaminephosphotransferase [Escherichia coli], encoded by wecA
2. N-acetyl-α-D-glucosaminyldiphospho-ditrans,octacis-undecaprenol => N-acetyl-α-D-galactosaminyldiphospho-ditrans,octacis-undecaprenol (EC 5.1.3.26; RXN-14572)
   enzyme: N-acetyl-α-D-glucosaminyl-diphospho-ditrans,octacis-undecaprenol 4-epimerase [Escherichia coli], encoded by gnu (Q4KXC7), gnu (Z3206)
3. UDP-α-D-galactose + N-acetyl-α-D-galactosaminyldiphospho-ditrans,octacis-undecaprenol => alpha-D-Gal-(1->3)-alpha-D-GalNAc-PP-Und + UDP + H+ (EC 2.4.1.-; RXN-22119)
   enzyme: UDP-galactose:alpha-D-GalNAc-PP-Und alpha-(1,3)-galactosyltransferase, gene not recorded
4. UDP-N-acetyl-α-D-galactosamine + alpha-D-Gal-(1->3)-alpha-D-GalNAc-PP-Und => UDP + beta-D-GalNAc-(1->4)-alpha-D-Gal-(1->3)-alpha-D-GalNAc-PP-Und + H+ (EC 2.4.1.-; RXN-22137)
   enzyme: UDP-GalNAc:alpha-D-Gal-(1,3)-alpha-D-GalNAc-PP-Und beta-(1,4)-GalNAc-transferase, gene not recorded
5. UDP-α-D-galactose + beta-D-GalNAc-(1->4)-alpha-D-Gal-(1->3)-alpha-D-GalNAc-PP-Und => UDP + beta-D-Gal-(1->3)-beta-D-GalNAc-(1->4)-alpha-D-Gal-(1->3)-alpha-D-GalNAc-PP-Und + H+ (EC 2.4.1.-; RXN-22138)
   enzyme: UDP-galactose:beta-D-GalNAc-(1,4)-alpha-D-Gal-(1,3)-alpha-D-GalNAc-PP-Und beta-(1,3)-galactosyltransferase, gene not recorded
6. GDP-β-L-fucose + beta-D-Gal-(1->3)-beta-D-GalNAc-(1->4)-alpha-D-Gal-(1->3)-alpha-D-GalNAc-PP-Und => alpha-L-Fuc-(1->2)-beta-D-Gal-(1->3)-beta-D-GalNAc-(1->4)-alpha-D-Gal-(1->3)-alpha-D-GalNAc-PP-Und + H+ + GDP (EC 2.4.1.-; RXN-22139)
   enzyme: GDP-L-fucose:beta-D-Gal-(1,3)-beta-D-GalNAc-(1,4)-alpha-D-Gal-(1,3)-alpha-D-GalNAc-PP-Und alpha-(1,2)-fucosyltransferase, gene not recorded
7. alpha-L-Fuc-(1->2)-beta-D-Gal-(1->3)-beta-D-GalNAc-(1->4)-alpha-D-Gal-(1->3)-alpha-D-GalNAc-PP-Und + H+ [out] => alpha-L-Fuc-(1->2)-beta-D-Gal-(1->3)-beta-D-GalNAc-(1->4)-alpha-D-Gal-(1->3)-alpha-D-GalNAc-PP-Und [out] + H+ (RXN-22140)
   enzyme: Escherichia coli O:128 antigen repeat unit flippase, gene not recorded
8. 2 alpha-L-Fuc-(1->2)-beta-D-Gal-(1->3)-beta-D-GalNAc-(1->4)-alpha-D-Gal-(1->3)-alpha-D-GalNAc-PP-Und => Escherichia coli serotype O:128 O antigen + di-trans,octa-cis-undecaprenyl diphosphate + H+ (EC 2.4.99.-; RXN-22141)
   enzyme: Escherichia coli O:128 antigen polymerase, gene not recorded
   follows step 6

Genes (5): tagO, rfe, tarO, wecA, gnu

Identifier: PWY-8222
Pathway class: O-Antigen Biosynthesis
Expected taxonomic range: Gammaproteobacteria
